KEGG Pathway database map showing Notch signaling including proteolytic cleavage and translocation of Notch followed by transcriptional activation of Notch target genes
In silico evidence of signaling pathways of notch mediated networks in leukemia. Kaiser Jamil, et al. Comput Struct Biotechnol J. 2012;1:e201207005. PMC3962152, F4

Text mining of the figure suggests these Homo sapiens genes: NUMB, HES1, HES5, NCSTN
